Pathway figure: Upstream pathways for the biosynthesis of PACs
Paper: A Review of the Progress in the Microbial Biosynthesis of Prenylated Aromatic Compounds. Min Tang, et al. Molecules. 2025 Oct;30(19). PMC12525779, F1
Automatic matches of the figure's words to Homo sapiens gene names (unchecked): MVP, MVD, CS

Caption: The upstream pathways for the biosynthesis of PACs. (a) The shikimate pathway for the synthesis of aromatic receptor precursors. The intermediaries of this pathway are PEP, E4P, DAHP, DHQ, DHS, SHIK, S3P, EPSP, CHA. The enzymes involved in the pathway include DAHP synthase (DAHPS), DHQ synthase (DHQS), DHQ dehydratase/shikimate dehydrogenase (DHQD/SDH), SK, EPSP synthase (EPSPS), chorismate synthase (CS). (b,c) are two pathways for the synthesis of IPP and DMAPP. (b) MEP pathway. The intermediaries of MEP pathway are G3P, PYR, DXP, MEP, CD-ME, 2-phospho-4-(cytidine 5′-diphospho)2-C-methyl-D-erythritol (CD-ME2P), 2-C-methyl-D-erythritol 2,4-cyclodiphosphate (ME-cPP), and HMBPP. The enzymes involved in the MEP pathway include DXS, DXR, MCT, CMK, MDS, HDS and HDR. (c) MVA pathway. The intermediaries of the MVA pathway are acetyl-CoA, acetoacetyl-CoA, HMG-CoA, MVA, 5-phosphomevalonate (MVP), and 5-diphosphomevalonate (MVPP). The enzymes involved in the MVA pathway include AACT, HMGS, HMGR, MK and PMK, MVD, and IDI. (d) The pathway for synthesizing prenyl side chain donors with IPP and DMAPP as precursors. The prenyl side chain donors include GPP, FPP, GGPP, heptaprenyl diphosphate (HPP), octaprenyl diphosphate (OPP), decaprenyl diphosphate (DPP)
